Pathway figure: Chemotherapy-induced apoptosis and pyroptosis in cancer cell
Paper: The Multifaceted Roles of Pyroptotic Cell Death Pathways in Cancer. Man Wang, et al. Cancers (Basel). 2019 Sep;11(9):1313. PMC6770479, Figure 3
Candidate Homo sapiens genes, from OCR of the figure and alias matching: FADD, GSDME, BID, BAX

Caption: Schematic representation of chemotherapy-induced apoptosis and pyroptosis in cancer cell. Apoptosis is induced via the intrinsic or extrinsic death signaling pathway. Chemotherapy induces DNA damage and activates p53, which interacts with Bax in mitochondria and triggers the mitochondria-dependent (intrinsic) apoptotic pathway. Detailedly, Bax promotes the release of cytochrome c and initiates the capase-9/caspase-3 cascade, resulting in cell apoptosis. In contrast, the extrinsic apoptosis pathway involves the binding of death ligands (e.g., Fas and TNF) to their receptors. This event gives rise to the activation of caspase-8. The latter evokes cell apoptosis by cleaving BID and directly activating caspase-3. In certain GSDME-expressing cancer cells, GSDME is able to switch chemotherapy-induced apoptosis to pyroptosis. Caspase-3 cleaves GSDME to generate the N-terminal fragment (GSDME-NT), which perforates the plasma membrane to execute pyroptosis. Bcl-2, B-cell lymphoma-2; Bcl-xL, B-cell lymphoma-extra large; Bak, Bcl-2 homologous antagonist/killer; Bax, Bcl-2-associated X protein; BID, Bcl-2 homology domain 3 (BH3)-interacting domain death agonist; tBID, truncated BID; FADD, Fas-associated death domain protein; ROS, reactive oxygen species; PARP, poly (ADP-ribose) polymerase; GSDME, gasdermin E; GSDME-NT, the N-terminal fragment of GSDME.
